1-hexadecanoyl-2-(9Z)-octadecenoyl-3-octadecanoyl-sn-glycerol + H2O = 2-(9Z-octadecenoyl)-3-octadecanoyl-sn-glycerol + hexadecanoate + H(+)
Rhea reaction RHEA:41107

Left side:
- 1-hexadecanoyl-2-(9Z)-octadecenoyl-3-octadecanoyl-sn-glycerol [1-palmitoyl-2-oleoyl-3-stearoyl-sn-glycerol]: CHEBI:77623; formula C55H104O6, charge 0; SMILES CCCCCCCC/C=C\CCCCCCCC(=O)O[C@H](COC(=O)CCCCCCCCCCCCCCC)COC(=O)CCCCCCCCCCCCCCCCC
- H2O [water]: CHEBI:15377; formula H2O, charge 0; SMILES O
Right side:
- 2-(9Z-octadecenoyl)-3-octadecanoyl-sn-glycerol [2-oleoyl-3-stearoyl-sn-glycerol]: CHEBI:75558; formula C39H74O5, charge 0; SMILES CCCCCCCC/C=C\CCCCCCCC(=O)O[C@H](CO)COC(=O)CCCCCCCCCCCCCCCCC
- hexadecanoate: CHEBI:7896; formula C16H31O2, charge -1; SMILES CCCCCCCCCCCCCCCC(=O)[O-]
- H(+) [hydron]: CHEBI:15378; formula H, charge 1; SMILES [H+]
Reaction SMILES (left to right): CCCCCCCC/C=C\CCCCCCCC(=O)O[C@H](COC(=O)CCCCCCCCCCCCCCC)COC(=O)CCCCCCCCCCCCCCCCC.[H]O[H]>>CCCCCCCC/C=C\CCCCCCCC(=O)O[C@H](CO)COC(=O)CCCCCCCCCCCCCCCCC.CCCCCCCCCCCCCCCC(=O)[O-].[H+]
Status: approved, chemically balanced.

Enzymes curated in Swiss-Prot (6 proteins, 6 organisms):
- Rattus norvegicus (Rat): Plb1, Phospholipase B1, membrane-associated (O54728; physiological direction left-to-right; experimental; PMID:9442064)
- Cavia porcellus (Guinea pig): PLB1, Phospholipase B1, membrane-associated (O70320; physiological direction left-to-right; by similarity)
- Homo sapiens (Human): PLB1, Phospholipase B1, membrane-associated (Q6P1J6; physiological direction left-to-right; by similarity)
- Monodelphis domestica (Gray short-tailed opossum): PLB1, Phospholipase B1, membrane-associated (Q06HQ7; physiological direction left-to-right; by similarity)
- Mus musculus (Mouse): Plb1, Phospholipase B1, membrane-associated (Q3TTY0; physiological direction left-to-right; by similarity)
- Oryctolagus cuniculus (Rabbit): PLB1, Phospholipase B1, membrane-associated (Q05017; physiological direction left-to-right; by similarity)

Literature: PMID:9442064
